Glycogen biosynthesis in Felis catus (Cat) (Felis silvestris catus)

Class: Glycan biosynthesis

Member: 1,4-alpha-glucan-branching enzyme, gene GBE1, UniProt Q6T308, EC 2.4.1.18
  Transfers a segment of a (1->4)-alpha-D-glucan chain to a primary hydroxy group in a similar glucan chain.
  Function: Glycogen-branching enzyme participates in the glycogen biosynthetic process along with glycogenin and glycogen synthase. Generates alpha-1,6-glucosidic branches from alpha-1,4-linked glucose chains, to increase solubility of the glycogen polymer.
  Evidence for the pathway: by similarity
